CellML model, repository ModelEngineering/ExplorerSB: Modelling the Roles of Individual Current Systems in Ventricular Cells and in the SA Node

Publication: PMID 12877768

This model has been curated and unit checked by Alan Garny in collaboration with the model authors and it is known to run in OpenCell and COR to reproduce the published results. The units have been checked and they are consistent.
ABSTRACT: This paper discusses the development of a cardiac sinoatrial (SA) node pacemaker model. The model successfully reconstructs the experimental action potentials at various concentrations of external Ca2+ and K+. Increasing the amplitude of L-type Ca2+ current (I(CaL)) prolongs the duration of the action potential and thereby slightly decreases the spontaneous rate. On the other hand, a negative voltage shift of I(CaL) gating by a few mV markedly increases the spontaneous rate. When the amplitude of sustained inward current (I(st)) is increased, the spontaneous rate is increased irrespective of the I(CaL) amplitude. Increasing [Ca2+](o) shortens the action potential and increases the spontaneous rate. When the spontaneous activity is stopped by decreasing I(CaL) amplitude, the resting potential is nearly constant (-35 mV) over 1-15 mM [K+](o) as observed in the experiment. This is because the conductance of the inward background non-selective cation current balances with the outward [K+](o)-dependent K+ conductance. The unique role of individual voltage- and time-dependent ion channels is clearly demonstrated and distinguished from that of the background current by calculating an instantaneous zero current potential ("lead potential") during the course of the spontaneous activity.
The original paper reference is cited below:
Role of Individual Ionic Current Systems in the SA Node Hypothesized by a Model Study, Sarai N, Matsuoka S, Kuratomi S, Ono K, and Noma A, 2003, The Japanese Journal of Physiology, 53, 125-134. PubMed ID: 12877768

Component membrane
  values: Vm = -42.9877 millivolt, R = 8.3143 coulomb millivolt per kelvin millimole, T = 310 kelvin, F = 96.4867 coulomb per millimole, Cm = 32 picoF
  d(Vm)/dtime = (-i_tot) / Cm
  i_tot = i_Na + i_Ca_L + i_Ca_T + i_K1 + i_Kr + i_I + i_NaK + i_NaCa + i_st + i_ha + i_KACh
  i_I = i_bNSC + i_Cab + i_Kpl + i_lCa + i_KATP
Component external_ion_concentrations
  values: Nao = 140 millimolar, Cao = 1.79997 millimolar, Ko = 5.39996 millimolar
Component internal_ion_concentrations
  values: Nai = 4.6808 millimolar, Ki = 139.221 millimolar, Vi = 2513.25 micrometre3, CMDN_max = 0.05 millimolar, K_mCMDN = 0.00238 millimolar, Ca_Total = 0.0038341 millimolar
  b1 = CMDN_max - Ca_Total + K_mCMDN
  c1 = K_mCMDN * Ca_Total
  Cai = (sqrt(b1^2 + 4 * c1) - b1) / 2
  d(Nai)/dtime = (-i_net_Na) / (F * Vi)
  d(Ki)/dtime = (-i_net_K) / (F * Vi)
  d(Ca_Total)/dtime = (-(i_net_Ca - i_SR_U - i_RyR - i_SR_L)) / (2 * F * Vi) + dCaidt_NL
  i_net_Na = i_Na_Na + i_CaL_Na + i_st_Na + i_ha_Na + i_bNSC_Na + i_lCa_Na + 3 * i_NaK + 3 * i_NaCa
  i_net_K = i_K1 + i_Kr + i_KATP + i_KACh + i_Na_K + i_CaL_K + i_st_K + i_ha_K + i_bNSC_K + i_lCa_K + i_Kpl - 2 * i_NaK
  i_net_Ca = i_CaL_Ca + i_Ca_T + i_Cab - 2 * i_NaCa
Component constant_field_equations
  CF_Na = {-Nao if Vm = 0; otherwise F * Vm / (R * T) * (Nai - Nao * exp((-F) * Vm / (R * T))) / (1 - exp((-F) * Vm / (R * T)))}
  CF_Ca = {-Cao if Vm = 0; otherwise 2 * F * Vm / (R * T) * (Cai - Cao * exp((-2) * F * Vm / (R * T))) / (1 - exp((-2) * F * Vm / (R * T)))}
  CF_K = {Ki if Vm = 0; otherwise F * Vm / (R * T) * (Ki - Ko * exp((-F) * Vm / (R * T))) / (1 - exp((-F) * Vm / (R * T)))}
Component ATP_production
  values: ATPi = 4.92931 millimolar, ProducingRate_Max = 0.003 per millisecond, Adenosine_Total = 5 millimolar
  d(ATPi)/dtime = ProducingRate_Max * (Adenosine_Total - ATPi) + dATPdt_NL - i_NaK / (F * Vi) + i_SR_U / (4 * F * Vi)
Component sodium_current
  values: P_Na = 12 picoA per millimolar
  i_Na = i_Na_Na + i_Na_K
  i_Na_Na = P_Na * CF_Na * p_AP_Na * y
  i_Na_K = 0.1 * P_Na * CF_K * p_AP_Na * y
Component sodium_current_voltage_dependent_gate
  values: p_AP_Na = 5.98986e-05, p_RP_Na = 0.000222623, p_AI_Na = 0.971592, k_AI_AP = 8.75e-05 per millisecond
  d(p_RP_Na)/dtime = p_AP_Na * k_AP_RP + p_RI_Na * k_RI_RP - p_RP_Na * (k_RP_RI + k_RP_AP)
  d(p_AP_Na)/dtime = p_RP_Na * k_RP_AP + p_AI_Na * k_AI_AP - p_AP_Na * (k_AP_RP + k_AP_AI)
  d(p_AI_Na)/dtime = p_RI_Na * k_RI_AI + p_AP_Na * k_AP_AI - p_AI_Na * (k_AI_RI + k_AI_AP)
  p_RI_Na = 1 - p_RP_Na - p_AP_Na - p_AI_Na
  k_RP_AP = 1 / (0.1027 * exp((-Vm) / 8) + 0.25 * exp((-Vm) / 50))
  k_AP_RP = 1 / (26 * exp(Vm / 17) + 0.02 * exp(Vm / 800))
  k_AP_AI = 1 / (0.8 * exp((-Vm) / 400))
  k_AI_RI = 1 / (1300 * exp(Vm / 20) + 0.04 * exp(Vm / 800))
  k_RI_AI = 1 / (0.0001027 * exp((-Vm) / 8) + 5 * exp((-Vm) / 400))
  k_RP_RI = 0.01 / (1 + k_AI_AP * k_AP_RP * k_RI_AI / (k_AP_AI * k_RP_AP * k_AI_RI))
  k_RI_RP = 0.01 - k_RP_RI
Component sodium_current_ultra_slow_gate
  values: y = 0.0269163
  alpha_y = 1 / (9e+09 * exp(Vm / 5) + 8000 * exp(Vm / 100))
  beta_y = 1 / (0.014 * exp((-Vm) / 5) + 4000 * exp((-Vm) / 100))
  d(y)/dtime = alpha_y * (1 - y) - beta_y * y
Component L_type_Ca_channel
  values: P_CaL = 2112 picoA per millimolar
  i_Ca_L = i_CaL_Na + i_CaL_Ca + i_CaL_K
  i_CaL_Ca = P_CaL * CF_Ca * p_open_CaL
  i_CaL_Na = 1.85e-05 * P_CaL * CF_Na * p_open_CaL
  i_CaL_K = 0.000365 * P_CaL * CF_K * p_open_CaL
  p_open_CaL = p_AP_CaL * (p_U + p_UCa) * y / (1 + (1.4 / ATPi)^3)
Component L_type_Ca_channel_voltage_dependent_gate
  values: p_AP_CaL = 0.0107732, p_RP_CaL = 0.42833, p_AI_CaL = 0.560711, k_AP_AI = 0.004 per millisecond, k_AI_AP = 0.001 per millisecond
  d(p_RP_CaL)/dtime = p_AP_CaL * k_AP_RP + p_RI_CaL * k_RI_RP - p_RP_CaL * (k_RP_RI + k_RP_AP)
  d(p_AP_CaL)/dtime = p_RP_CaL * k_RP_AP + p_AI_CaL * k_AI_AP - p_AP_CaL * (k_AP_RP + k_AP_AI)
  d(p_AI_CaL)/dtime = p_RI_CaL * k_RI_AI + p_AP_CaL * k_AP_AI - p_AI_CaL * (k_AI_RI + k_AI_AP)
  p_RI_CaL = 1 - p_AP_CaL - p_RP_CaL - p_AI_CaL
  k_RP_AP = 1 / (0.27 * exp((-Vm) / 5.9) + 1.5 * exp((-Vm) / 65))
  k_AP_RP = 1 / (480 * exp(Vm / 7) + 2.2 * exp(Vm / 65))
  k_RI_AI = 1 / (0.0018 * exp((-Vm) / 7.4) + 2 * exp((-Vm) / 100))
  k_AI_RI = 1 / (2200000 * exp(Vm / 7.4) + 11 * exp(Vm / 100))
  k_RP_RI = 0.04 / (1 + k_AI_AP * k_AP_RP * k_RI_AI / (k_AP_AI * k_RP_AP * k_AI_RI))
  k_RI_RP = 0.04 - k_RP_RI
Component L_type_Ca_channel_Ca_dependent_gate
  values: p_U = 0.0184127, p_UCa = 0.000208705, p_C = 0.0504031, k_CCa_UCa = 0.0003 per millisecond, k_UCa_CCa = 0.35 per millisecond, k_C_U = 0.143 per millisecond, k_U_C = 0.35 per millisecond, k_U_UCa = 6.954 per millimolar millisecond, k_CCa_C = 0.0042 per millisecond, k_C_CCa = 6.954 per millimolar millisecond
  iCaL = 0.0676 * CF_Ca
  CaDiadic = iCaL * p_open_CaL
  Cacm = Cai - 0.3 * iCaL
  CaEffC = Cacm * p_AP_CaL
  CaEffU = CaEffC + Cai * (1 - p_AP_CaL)
  k_UUCa_Ca = k_U_UCa * CaEffU
  k_CCCa_Ca = k_C_CCa * CaEffC
  d(p_U)/dtime = p_C * k_C_U + p_UCa * k_UCa_U - p_U * (k_UUCa_Ca + k_U_C)
  d(p_UCa)/dtime = p_U * k_UUCa_Ca + p_CCa * k_CCa_UCa - p_UCa * (k_UCa_CCa + k_UCa_U)
  d(p_C)/dtime = p_CCa * k_CCa_C + p_U * k_U_C - p_C * (k_C_U + k_C_CCa * Cacm * p_AP_CaL)
  p_CCa = 1 - p_C - p_U - p_UCa
  k_UCa_U = k_CCa_C * k_C_U * k_U_UCa * k_UCa_CCa / (k_U_C * k_C_CCa * k_CCa_UCa)
Component L_type_Ca_channel_ultra_slow_gate
  values: y = 0.825617
  alpha_y = 1 / (250000 * exp(Vm / 9) + 58 * exp(Vm / 65))
  beta_y = 1 / (1800 * exp((-Vm) / 14) + 66 * exp((-Vm) / 65))
  d(y)/dtime = alpha_y * (1 - y) - beta_y * y
Component T_type_Ca_channel
  values: P_CaT = 612 picoA per millimolar
  i_Ca_T = P_CaT * CF_Ca * y1 * y2
Component T_type_Ca_channel_y1_gate
  values: y1 = 0.046793
  alpha_y1 = 1 / (0.019 * exp((-Vm) / 5.6) + 0.82 * exp((-Vm) / 250))
  beta_y1 = 1 / (40 * exp(Vm / 6.3) + 1.5 * exp(Vm / 10000))
  d(y1)/dtime = alpha_y1 * (1 - y1) - beta_y1 * y1
Component T_type_Ca_channel_y2_gate
  values: y2 = 0.00422064
  alpha_y2 = 1 / (62000 * exp(Vm / 10.1) + 30 * exp(Vm / 3000))
  beta_y2 = 1 / (0.0006 * exp((-Vm) / 6.7) + 1.2 * exp((-Vm) / 25))
  d(y2)/dtime = alpha_y2 * (1 - y2) - beta_y2 * y2
Component st_channel
  values: P_st_Na = 0.236 picoA per millimolar, P_st_K = 0.138 picoA per millimolar
  i_st = i_st_Na + i_st_K
  i_st_Na = P_st_Na * CF_Na * y1 * y2 * y3
  i_st_K = P_st_K * CF_K * y1 * y2 * y3
Component st_channel_y1_gate
  values: y1 = 0.537583
  alpha_y1 = 1 / (0.15 * exp((-Vm) / 11) + 0.2 * exp((-Vm) / 700))
  beta_y1 = 1 / (16 * exp(Vm / 8) + 15 * exp(Vm / 50))
  d(y1)/dtime = alpha_y1 * (1 - y1) - beta_y1 * y1
Component st_channel_y2_gate
  values: y2 = 0.34049
  alpha_y2 = 1 / (3100 * exp(Vm / 13) + 700 * exp(Vm / 70))
  beta_y2 = 1 / (95 * exp((-Vm) / 10) + 50 * exp((-Vm) / 700)) + Cai * 2.5 / (1 + exp((-Vm) / 5))
  d(y2)/dtime = alpha_y2 * (1 - y2) - beta_y2 * y2
Component st_channel_y3_gate
  values: y3 = 0.559686
  alpha_y3 = 1 / (400000 * exp(Vm / 9) + 60 * exp(Vm / 65))
  beta_y3 = 1 / (700 * exp((-Vm) / 14) + 60 * exp((-Vm) / 65))
  d(y3)/dtime = alpha_y3 * (1 - y3) - beta_y3 * y3
Component ha_channel
  values: P_ha_Na = 1.821 picoA per millimolar, P_ha_K = 7.7286 picoA per millimolar
  i_ha = i_ha_Na + i_ha_K
  i_ha_Na = P_ha_Na * CF_Na * (1 - C1 - C2)
  i_ha_K = P_ha_K * CF_K * (1 - C1 - C2)
Component ha_channel_voltage_dependent_gate
  values: O1 = 7.53104e-07, O2 = 1.19571e-08, C1 = 0.999962, C2 = 3.75761e-05
  d(O1)/dtime = alpha * C2 + beta * O2 - (alpha + beta) * O1
  d(O2)/dtime = alpha * O1 + beta * O3 - (alpha + beta) * O2
  d(C1)/dtime = lambda * C2 - mu * C1
  d(C2)/dtime = mu * C1 + beta * O1 - (alpha + lambda) * C2
  O3 = 1 - C1 - C2 - O1 - O2
  alpha = 1 / (3500 * exp(Vm / 16.8) + 0.3 * exp(Vm / 400))
  beta = 1 / (4 * exp((-Vm) / 14) + 2 * exp((-Vm) / 400))
  mu = 1 / (45000000 * exp(Vm / 8) + 500 * exp(Vm / 200))
  lambda = 1 / (10.5 * exp((-Vm) / 16.4) + 0.4 * exp((-Vm) / 400))
Component time_independent_potassium_current
  values: P_K1_0 = 0.003125 nanoS per picoF
  i_K1 = g_K1 * (Vm - E_K) * (fO4 + fO3 + fO2) * y
  E_K = R * T / F * ln(Ko / Ki)
  g_K1 = P_K1_0 * Cm * (Ko / 5.4)^0.4
  fB = mu / (mu + lambda)
  fO = lambda / (mu + lambda)
  fO2 = 2 * fO^2 * fB^2
  fO3 = 8 / 3 * fO^3 * fB
  fO4 = fO^4
  mu = 0.75 * exp(0.035 * (Vm - E_K - 10)) / (1 + exp(0.015 * (Vm - E_K - 140)))
  lambda = 3 * exp((-0.048) * (Vm - E_K - 10)) * (1 + exp(0.064 * (Vm - E_K - 38))) / (1 + exp(0.03 * (Vm - E_K - 70)))
Component time_independent_potassium_current_y_gate
  values: y = 0.544346
  alpha_y = 1 / (8000 * exp((Vm - E_K - 97) / 8.5) + 7 * exp((Vm - E_K - 97) / 300))
  beta_y = fO^4 * 1 / (0.00014 * exp((-(Vm - E_K - 97)) / 9.1) + 0.2 * exp((-(Vm - E_K - 97)) / 500))
  d(y)/dtime = alpha_y * (1 - y) - beta_y * y
Component rapid_time_dependent_potassium_current
  values: P_Kr = 0.1045 nanoS per picoF
  i_Kr = g_Kr * (Vm - E_K) * (0.6 * y1 + 0.4 * y2) * y3
  g_Kr = P_Kr * Cm * (Ko / 5.4)^0.2
Component rapid_time_dependent_potassium_current_y1_gate
  values: y1 = 0.752094
  alpha_y1 = 1 / (20 * exp((-Vm) / 11.5) + 5 * exp((-Vm) / 300))
  beta_y1 = 1 / (160 * exp(Vm / 28) + 200 * exp(Vm / 1000)) + 1 / (2500 * exp(Vm / 20))
  d(y1)/dtime = alpha_y1 * (1 - y1) - beta_y1 * y1
Component rapid_time_dependent_potassium_current_y2_gate
  values: y2 = 0.612849
  alpha_y2 = 1 / (200 * exp((-Vm) / 13) + 20 * exp((-Vm) / 300))
  beta_y2 = 1 / (1600 * exp(Vm / 28) + 2000 * exp(Vm / 1000)) + 1 / (10000 * exp(Vm / 20))
  d(y2)/dtime = alpha_y2 * (1 - y2) - beta_y2 * y2
Component rapid_time_dependent_potassium_current_y3_gate
  values: y3 = 0.678624
  alpha_y3 = 1 / (10 * exp(Vm / 17) + 2.5 * exp(Vm / 300))
  beta_y3 = 1 / (0.35 * exp((-Vm) / 17) + 2 * exp((-Vm) / 150))
  d(y3)/dtime = alpha_y3 * (1 - y3) - beta_y3 * y3
Component ACh_dependent_potassium_current
  values: g_ACh = 4.32 nanoS
  i_KACh = g_ACh * (Vm - E_K) / (1 + exp((Vm + 20) / 20)) * y
Component ACh_dependent_potassium_current_y_gate
  values: y = 0.0182492, ACh = 0 millimolar, Km_ACh = 0.0042 millimolar
  alpha_y = {0.0002475 if ACh = 0; otherwise 0.01232 / (1 + Km_ACh / ACh) + 0.0002475}
  beta_y = 0.01 * exp(0.0133 * (Vm + 40))
  d(y)/dtime = alpha_y * (1 - y) - beta_y * y
Component background_NSC_current
  values: P_bNSC = 0.152 picoA per millimolar
  i_bNSC = i_bNSC_K + i_bNSC_Na
  i_bNSC_K = 0.4 * P_bNSC * CF_K
  i_bNSC_Na = P_bNSC * CF_Na
Component background_Kpl_current
  i_Kpl = {P_Kpl * CF_K * 13.0077 if Vm = -3; otherwise P_Kpl * CF_K * (Vm + 3) / (1 - exp((-(Vm + 3)) / 13))}
  P_Kpl = 0.007 * (Ko / 5.4)^0.16
Component background_lCa_current
  values: P_lCa = 0.44 picoA per millimolar
  i_lCa = i_lCa_K + i_lCa_Na
  i_lCa_K = P_lCa * CF_K * p_open
  i_lCa_Na = P_lCa * CF_Na * p_open
  p_open = 1 / (1 + (0.0012 / Cai)^3)
Component background_KATP_current
  values: P_KATP = 0.0236 nanoS per picoF, N = 1000 picoF
  i_KATP = gamma * (Vm - E_K) * p_open
  gamma = P_KATP * N * (Ko / 1)^0.24
  p_open = 0.8 / (1 + (ATPi / 0.1)^2)
Component background_Cab_current
  values: P_Cab = 0.008 picoA per millimolar
  i_Cab = P_Cab * CF_Ca
Component sodium_calcium_exchanger
  values: k3 = 1 per millisecond, k4 = 1 per millisecond, Km_Nai = 8.75 millimolar, Km_Nao = 87.5 millimolar, Km_Cai = 0.00138 millimolar, Km_Cao = 1.38 millimolar, P_NaCa = 6.81 picoA per picoF, Partition = 0.32
  i_NaCa = P_NaCa * Cm * 1 * (k1 * p_E1Na * y - k2 * p_E2Na * (1 - y))
  p_E1Na = 1 / (1 + (Km_Nai / Nai)^3 * (1 + Cai / Km_Cai))
  p_E2Na = 1 / (1 + (Km_Nao / Nao)^3 * (1 + Cao / Km_Cao))
  p_E1Ca = 1 / (1 + Km_Cai / Cai * (1 + (Nai / Km_Nai)^3))
  p_E2Ca = 1 / (1 + Km_Cao / Cao * (1 + (Nao / Km_Nao)^3))
  k1 = 1 * exp(Partition * F * Vm / (R * T))
  k2 = 1 * exp((Partition - 1) * F * Vm / (R * T))
Component sodium_calcium_exchanger_y_gate
  values: y = 0.921864
  alpha_y = k2 * p_E2Na + k4 * p_E2Ca
  beta_y = k1 * p_E1Na + k3 * p_E1Ca
  d(y)/dtime = alpha_y * (1 - y) - beta_y * y
Component sodium_potassium_pump
  values: k2 = 0.04 per millisecond, k3 = 0.01 per millisecond, k4 = 0.165 per millisecond, Km_Nai = 4.05 millimolar, Km_Nao = 69.8 millimolar, Km_Ki = 32.88 millimolar, Km_Ko = 0.258 millimolar, Km_ATP = 0.094 millimolar, P_NaK = 21 picoA per picoF
  i_NaK = P_NaK * Cm * 1 * (k1 * p_E1Na * y - k2 * p_E2Na * (1 - y))
  p_E1Na = 1 / (1 + (Km_Nai / Nai)^1.06 * (1 + (Ki / Km_Ki)^1.12))
  p_E2Na = 1 / (1 + (Km_Nao / Nao_Eff)^1.06 * (1 + (Ko / Km_Ko)^1.12))
  p_E1K = 1 / (1 + (Km_Ki / Ki)^1.12 * (1 + (Nai / Km_Nai)^1.06))
  p_E2K = 1 / (1 + (Km_Ko / Ko)^1.12 * (1 + (Nao_Eff / Km_Nao)^1.06))
  k1 = 0.37 / (1 + Km_ATP / ATPi)
  Nao_Eff = Nao * exp((-0.82) * F * Vm / (R * T))
Component sodium_potassium_pump_y_gate
  values: y = 0.675503
  alpha_y = k2 * p_E2Na + k4 * p_E2K
  beta_y = k1 * p_E1Na + k3 * p_E1K
  d(y)/dtime = alpha_y * (1 - y) - beta_y * y
Component SR_calcium_pump
  values: k1 = 0.01 per millisecond, k3 = 1 per millisecond, k4 = 0.01 per millisecond, Km_CaSR = 0.08 millimolar, Km_CaCyto = 0.0008 millimolar, Km_ATP = 0.1 millimolar, i_max = 4875 picoA
  i_SR_U = i_max * 1 * (k1 * p_E1Ca * y - k2 * p_E2Ca * (1 - y))
  p_E1Ca = 1 / (1 + Km_CaSR / Caup)
  p_E2Ca = 1 / (1 + Km_CaCyto / Cai)
  p_E1 = 1 - p_E1Ca
  p_E2 = 1 - p_E2Ca
  k2 = 1 / (1 + Km_ATP / ATPi)
Component SR_calcium_pump_y_gate
  values: y = 0.870973
  alpha_y = k2 * p_E2Ca + k4 * p_E2
  beta_y = k1 * p_E1Ca + k3 * p_E1
  d(y)/dtime = alpha_y * (1 - y) - beta_y * y
Component RyR_channel
  values: P_RyR = 1860 picoA per millimolar, k4 = 0.000849 per millisecond, p_open_RyR = 0.0114242, p_close_RyR = 0.00735404, Diadid_Factor = -3 per picoA millisecond
  i_RyR = P_RyR * (Carel - Cai) * p_open_RyR
  d(p_open_RyR)/dtime = p_close_RyR * k1 - p_open_RyR * k2
  d(p_close_RyR)/dtime = k3 * (1 - (p_open_RyR + p_close_RyR)) - (k1 + k4) * p_close_RyR
  k1 = 280000 * (Cai / 1)^2 + Diadid_Factor * CaDiadic
  k2 = 0.08 / (1 + 0.36 / Carel)
  k3 = 0.000377 * (Carel / 1)^2
Component SR_T_current
  values: P_SR_T = 11.58 picoA per millimolar
  i_SR_T = P_SR_T * (Caup - Carel)
Component SR_L_current
  values: P_SR_L = 13.77 picoA per millimolar
  i_SR_L = P_SR_L * (Caup - Cai)
Component Ca_concentrations_in_SR
  values: Ca_Total = 5.18501 millimolar, Caup = 3.53965 millimolar, V_rel = 1.50795 micrometre3, V_up = 3.76987 micrometre3, CSQN_max = 10 millimolar, K_mCSQN = 0.8 millimolar
  b1 = CSQN_max - Ca_Total + K_mCSQN
  c1 = K_mCSQN * Ca_Total
  Carel = (sqrt(b1^2 + 4 * c1) - b1) / 2
  d(Ca_Total)/dtime = (i_SR_T - i_RyR) / (2 * F * V_rel)
  d(Caup)/dtime = (-i_SR_U - i_SR_T - i_SR_L) / (2 * F * V_up)
Component NL_model
  values: pCa = 0.242981, pCaCB = 0.0289644, pCB = 0.00202754, T_t = 0.007 millimolar, Y_1 = 39 per millimolar millisecond, Y_2 = 0.0039 per millisecond, Y_3 = 0.03 per millisecond, Y_4 = 0.12 per millisecond, Y_d = 0.027 millisecond per micrometre2, Z_1 = 0.03 per millisecond, Z_2 = 0.0039 per millisecond, Z_3 = 1560 per millimolar millisecond, L_a = 1.17 micrometre, L = 0.96024 micrometre, X = 0.955245 micrometre, KForceEC = 140000 mN per mm2 micrometre5, ZeroForceEL = 0.97 micrometre, KForceLinearEc = 200 mN per mm2 micrometre, ForceFactor = 1.8e+06 mN per mm2 micrometre millimolar, B = 1.2 per millisecond, h_c = 0.005 micrometre
  h = L - X
  p = 1 - pCa - pCaCB - pCB
  Q_b = Y_1 * Cai * p - Z_1 * pCa
  EffFraction = exp((-20) * (L - L_a)^2)
  Q_a = Y_2 * pCa * EffFraction - Z_2 * pCaCB
  Q_r = Y_3 * pCaCB - Z_3 * pCB * Cai
  Q_d = Y_4 * pCB
  Q_d1 = Y_d * d(X)/dtime^2 * pCB
  Q_d2 = Y_d * d(X)/dtime^2 * pCaCB
  d(pCa)/dtime = Q_b - Q_a
  d(pCaCB)/dtime = Q_a - Q_r - Q_d2
  d(pCB)/dtime = Q_r - Q_d - Q_d1
  dCaidt = T_t * (Q_d2 + Q_r - Q_b)
  dATPdt = (-0.4) * pCaCB * T_t
  CBBound = T_t * (pCaCB + pCB)
  NewCBF = ForceFactor * CBBound
  ForceEcomp = KForceEC * (ZeroForceEL - L)^5 + KForceLinearEc * (ZeroForceEL - L)
  ForceCB = NewCBF * h
  ForceExt = -ForceEcomp + ForceCB
  d(X)/dtime = B * (h - h_c)